Compound: Deacetyleupaserrin
KEGG compound C09395

Properties
- Formula: C20H26O6
- Exact mass: 362.1729
- Mol weight: 362.42

Classification
- Phytochemical compounds > Terpenoids > Sesquiterpenoids (C15) > Germacrenes

Cross-references
- CAS: 38456-39-2
- PubChem: 11586
- ChEBI: 4443
- KNApSAcK: C00003249
- J-GLOBAL: J28.618D
